A KEGG ortholog group

[Diseases]
Hereditary spastic paraplegia (H00266)

[Functional classification]
KEGG Orthology (KO) > Brite Hierarchies > Protein families: genetic information processing > Ubiquitin system
Ubiquitin system > Ubiquitin ligases (E3) > Multi subunit type E3 > ERAD complex

This ortholog is erlin.
KEGG ortholog K23341
Symbol: ERLIN

[Genes in model organisms]
Homo sapiens (human): ERLIN1, ERLIN2
Mus musculus (house mouse): Erlin1, Erlin2
Caenorhabditis elegans (nematode): erl-1
Arabidopsis thaliana (thale cress): AT2G03510
Rattus norvegicus (rat): Erlin2, Erlin1
Danio rerio (zebrafish): erlin2, erlin1
Oryza sativa japonica (Japanese rice): 4333131

[Cross-references]
TC: 1.P.1.1

[References]
Li N et al. Identification and characterization of a novel gene KE04 differentially expressed by activated human dendritic cells. Biochem Biophys Res Commun 279:487-93 (2000) doi:10.1006/bbrc.2000.3935
